MNXR163805: 24-methylenelophenol,ferrocytochrome-b5:oxygen oxidoreductase

Reaction: 4alpha-hydroxymethyl-ergosta-7,24(24(1))-dien-3beta-ol + 2 Ferricytochrome b5 + H2O = 24-methylidenelophenol + 2 Ferrocytochrome b5 + O2
Not balanced or not checked.
Compounds:
- 4alpha-hydroxymethyl-ergosta-7,24(24(1))-dien-3beta-ol (MNXM10263; chebi:142848), C29H48O2, charge 0, SMILES C=C(CC[C@@H](C)[C@H]1CC[C@H]2C3=CC[C@H]4[C@H](CO)[C@@H](O)CC[C@]4(C)[C@H]3CC[C@]12C)C(C)C
- Ferricytochrome b5 (MNXM726598; keggC:C00996)
- H2O (WATER; mnx:WATER), H2O, charge 0, SMILES [H]O[H]
- 24-methylidenelophenol (MNXM1371336; chebi:29107), C29H48O, charge 0, SMILES C=C(CC[C@@H](C)[C@H]1CC[C@H]2C3=CC[C@H]4[C@H](C)[C@@H](O)CC[C@]4(C)[C@H]3CC[C@]12C)C(C)C
- Ferrocytochrome b5 (MNXM726616; keggC:C00999)
- O2 (MNXM735438; chebi:15379), O2, charge 0, SMILES O=O
EC numbers: 1.14.18.11 (plant 4alpha-monomethylsterol monooxygenase)

The same reaction in each source database:
- KEGG R12372 (24-methylenelophenol,ferrocytochrome-b5:oxygen oxidoreductase): 24-Methylenelophenol + 2 Ferrocytochrome b5 + Oxygen + 2 H+ <=> 4alpha-(Hydroxymethyl)ergosta-7,24(24(1))-dien-3beta-ol + 2 Ferricytochrome b5 + H2O
